HrcA regulon
Clostridium beijerincki NCIMB 8052, RegPrecise 3

Biological process: Heat shock response
Effector: Heat shock
Regulator family: HrcA
Regulator locus tag: Cbei_0828
Regulog: HrcA - Clostridia-1
Regulator type: Transcription factor
Regulation mode: repressor
Size: 6 genes in 2 operons
Method: comparative genomics reconstruction; positions are relative to the first gene's start codon

Regulated operons:
Operon hrcA-grpE-dnaK-dnaJ
  Site: TTAGCACTCGAGGTTAATGAGTGCTAA at -44 (score 7.6)
  hrcA (Cbei_0828): Heat-inducible transcription repressor HrcA
  grpE (Cbei_0829): Heat shock protein GrpE
  dnaK (Cbei_0830): Chaperone protein DnaK
  dnaJ (Cbei_0831): Chaperone protein DnaJ
Operon groES-groEL
  Site: TTAGCACTCGACAATGATGAGTGCTAA at -75 (score 7.6)
  groES (Cbei_0328): Heat shock protein 60 family co-chaperone GroES
  groEL (Cbei_0329): Heat shock protein 60 family chaperone GroEL
